Organism: Escherichia coli (strain K12)

Member: Glucose-1-phosphate thymidylyltransferase 1, gene rfbA (b2039), UniProt P37744, EC 2.7.7.24
  dTTP + alpha-D-glucose 1-phosphate + H(+) = dTDP-alpha-D-glucose + diphosphate [RHEA:15225] PMID:11697907
  Cofactors: Mg(2+)
  Function: Catalyzes the formation of dTDP-glucose, from dTTP and glucose 1-phosphate, as well as its pyrophosphorolysis.
  Evidence for the pathway: experimental (PMID:11697907)
Member: dTDP-glucose 4,6-dehydratase 1, gene rfbB (b2041), UniProt P37759, EC 4.2.1.46
  dTDP-alpha-D-glucose = dTDP-4-dehydro-6-deoxy-alpha-D-glucose + H2O [RHEA:17221]
  Cofactors: NAD(+)
  Function: Catalyzes the dehydration of dTDP-D-glucose to form dTDP-6-deoxy-D-xylo-4-hexulose via a three-step process involving oxidation, dehydration and reduction.
  Evidence for the pathway: experimental (PMID:7559340)
Member: dTDP-4-dehydrorhamnose 3,5-epimerase, gene rfbC (b2038), UniProt P37745, EC 5.1.3.13
  dTDP-4-dehydro-6-deoxy-alpha-D-glucose = dTDP-4-dehydro-beta-L-rhamnose [RHEA:16969]
  Evidence for the pathway: by similarity
Member: dTDP-4-dehydrorhamnose reductase, gene rfbD (b2040), UniProt P37760, EC 1.1.1.133
  dTDP-beta-L-rhamnose + NADP(+) = dTDP-4-dehydro-beta-L-rhamnose + NADPH + H(+) [RHEA:21796]
  Cofactors: Mg(2+)
  Function: Involved in the biosynthesis of the dTDP-L-rhamnose which is an important component of lipopolysaccharide (LPS) (Probable). Catalyzes the reduction of dTDP-6-deoxy-L-lyxo-4-hexulose to yield dTDP-L-rhamnose (By similarity). RmlD uses NADH and NADPH nearly equally well (By similarity).
  Evidence for the pathway: curator inference (PMID:7517391)
Member: Putative O-antigen transporter, gene rfbX (b2037), UniProt P37746
  Location: Cell inner membrane; Multi-pass membrane protein
  Function: May be involved in the translocation process of the nascent O-polysaccharide molecules and/or its ligation to lipid A core units.
Member: Undecaprenyl-phosphate alpha-N-acetylglucosaminyl 1-phosphate transferase, gene wecA (b3784), UniProt P0AC78, EC 2.7.8.33
  di-trans,octa-cis-undecaprenyl phosphate + UDP-N-acetyl-alpha-D-glucosamine = N-acetyl-alpha-D-glucosaminyl-di-trans,octa-cis-undecaprenyl diphosphate + UMP [RHEA:28090] PMID:17237164, PMID:9134438
  Cofactors: Mg(2+), Mn(2+)
  Regulation: Inhibited by tunicamycin.
  Location: Cell inner membrane; Multi-pass membrane protein
  Function: Catalyzes the transfer of the GlcNAc-1-phosphate moiety from UDP-GlcNAc onto the carrier lipid undecaprenyl phosphate (C55-P), yielding GlcNAc-pyrophosphoryl-undecaprenyl (GlcNAc-PP-C55). It is the first lipid-linked intermediate involved in enterobacterial common antigen (ECA) synthesis, and an acceptor for the addition of subsequent sugars to complete the biosynthesis of O-antigen lipopolysaccharide (LPS) in many E.coli O types. The apparent affinity of WecA for the polyisoprenyl phosphate substrates increases with the polyisoprenyl chain length. WecA is unable to utilize dolichyl phosphate (Dol-P).
  Evidence for the pathway: experimental (PMID:11700352)

Pathway: LPS O-antigen biosynthesis (bacterial outer membrane biogenesis) in Escherichia coli (strain K12).
